Smc3 (MGI:MGI:1339795)
Organism: Mus musculus
Type: Gene Ontology causal activity model

Annotated activities:
- Smc3 has chromatin binding [PMID 22415368]
- Smc3 has chromatin binding; input Nanog; occurs in embryonic stem cell [PMID 20720539]
- Smc3 has chromatin binding; input Pou5f1; occurs in embryonic stem cell [PMID 20720539]
- Smc3 has mediator complex binding [PMID 20720539]
- Smc3 acts causally upstream of or within meiotic cell cycle [PMID 12759374]
- Smc3 acts causally upstream of or within stem cell population maintenance (acts on population of embryonic stem cell) [PMID 20720539]
- Smc3 has protein binding; input Rec8 [PMID 12759374]
- Smc3 has protein binding; input Smc1b [PMID 12759374]
- Smc3 has protein binding; input Sycp3 [PMID 12759374]
Other statements:
- Smc3 (located in lateral element (part of oocyte)) [PMID 32328639]
- Smc3 (located in lateral element (part of primary oocyte; part of germ cell of ovary)) [PMID 15870106]
- Smc3 (located in lateral element (part of spermatocyte)) [PMID 22711701]
- Smc3 (located in nucleus) [PMID 12759374]
- Smc3 (part of meiotic cohesin complex (part of oocyte)) [PMID 22164254]
- Smc3 (part of meiotic cohesin complex (part of spermatocyte)) [PMID 21743440]